RHEA:35243: thiamine diphosphate + ADP + H(+) = adenosine thiamine triphosphate + phosphate

Participants:
- thiamine diphosphate [thiamine(1+) diphosphate(3−)]: CHEBI:58937; formula C12H16N4O7P2S, charge -2; SMILES Cc1ncc(C[n+]2csc(CCOP(=O)([O-])OP(=O)([O-])[O-])c2C)c(N)n1
- ADP [ADP(3−)]: CHEBI:456216; formula C10H12N5O10P2, charge -3; SMILES Nc1ncnc2c1ncn2[C@@H]1O[C@H](COP(=O)([O-])OP(=O)([O-])[O-])[C@@H](O)[C@H]1O
- H(+) [hydron]: CHEBI:15378; formula H, charge 1; SMILES [H+]
- adenosine thiamine triphosphate [adenosine thiamine triphosphate(2−)]: CHEBI:71393; formula C22H28N9O13P3S, charge -2; SMILES Cc1ncc(C[n+]2csc(CCOP(=O)([O-])OP(=O)([O-])OP(=O)([O-])OC[C@H]3O[C@@H](n4cnc5c(N)ncnc54)[C@H](O)[C@@H]3O)c2C)c(N)n1
- phosphate [hydrogenphosphate]: CHEBI:43474; formula HO4P, charge -2; SMILES O=P([O-])([O-])O
Reaction SMILES (left to right): CC1=NC(N)=C(C[N+]2=CSC(CCOP(=O)([O-])OP(=O)([O-])[O-])=C2C)C=N1.NC1=NC=NC2=C1N=CN2[C@@H]1O[C@H](COP(=O)([O-])OP(=O)([O-])[O-])[C@@H](O)[C@H]1O.[H+]>>CC1=NC=C(C[N+]2=CSC(CCOP(=O)([O-])OP(=O)([O-])OP(=O)([O-])OC[C@H]3O[C@@H](N4C=NC5=C4N=CN=C5N)[C@H](O)[C@@H]3O)=C2C)C(N)=N1.O=P([O-])([O-])O
Status: approved, chemically balanced.
Cross-references: EcoCyc RXN0-5291; MetaCyc RXN0-5291

Literature: PMID:17334376, PMID:17705845, PMID:19490098
